EC 1.4.1.15: lysine dehydrogenase (BRENDA)
Reaction: L-lysine + NAD+ = 1,2-Didehydropiperidine-2-carboxylate + NH3 + NADH + H+
Class: Oxidoreductases > Acting on the CH-NH2 group of donors > With NAD+ or NADP+ as acceptor
Synonyms: L-lysine epsilon dehydrogenase, LysDH

Protein in Agrobacterium tumefaciens: studied in [Misono 1982, Misono 1991, Dempsey 1992]; strains ICR 1600 and IFO 3058, enzyme is induced by lysin [Misono 1983]
Reaction and mechanism in Agrobacterium tumefaciens: L-lysine + NAD+ = 1,2-didehydropiperidine-2-carboxylate + NH3 + NADH + H+ (the pro-R hydrogen at the prochiral C-6 carbon of L-lysine is specifically abstracted and transferred to the pro-R position at C-4 of NAD+) [Misono 1991]
Natural substrates and products in Agrobacterium tumefaciens: L-lysine + NAD+ + H2O -> 1,2-didehydropiperidine-6-carboxylate + NH3 + NADH (epsilon amino group is oxidatively deaminated to alpha-aminoadipate delta-semialdehyde, which is spontaneously converted into 1,2-didehydropiperidine-6-carboxylate, first step of lysine degradation) [Misono 1982]
Substrates and products in Agrobacterium tumefaciens: L-lysine + NAD+ + H2O -> 1,2-didehydropiperidine-6-carboxylate + NH3 + NADH (epsilon amino group is oxidatively deaminated to alpha-aminoadipate delta-semialdehyde, which is spontaneously converted into 1,2-didehydropiperidine-6-carboxylate) [Misono 1982]; L-lysine + NAD+ + H2O -> 1,2-didehydropiperidine-6-carboxylate + NH3 + NADH [Misono 1983, Misono 1991, Dempsey 1992]; L-glutamate + 3-acetylpyridine-NAD+ <=> L-glutamine + 2-oxoglutarate + 3-acetylpyridine-NADH + H+ [Misono 1991]; L-glutamate + deamino-NAD+ <=> L-glutamine + 2-oxoglutarate + deamino-NADH + H+ [Misono 1991]
Cofactors in Agrobacterium tumefaciens: NAD+ (NADP+ can not replace NAD+) [Misono 1982, Misono 1991]
Activators (+) in Agrobacterium tumefaciens: 5-Aminovalerate (5 mM, 1.65fold activation) [Misono 1991]; 6-aminocaproate (5 mM, 2.32fold activation) [Misono 1991]; 7-aminoheptanoate (5 mM, 2.3fold activation) [Misono 1991]; 8-aminooctanoate (5 mM, 2.26fold activation) [Misono 1991]; D-Lysine (5 mM, 1.58fold activation) [Misono 1991]; D-phenylalanine (5 mM, 1.23fold activation) [Misono 1991]; D-tryptophan (5 mM, 2.01fold activation) [Misono 1991]; DL-alpha-hydroxy-n-caproate (5 mM, 1.85fold activation) [Misono 1991]; DL-Homolysine (5 mM, 1.8fold activation) [Misono 1991]; L-isoleucine (5 mM, 1.72fold activation) [Misono 1991]; L-leucine (5 mM, 1.69fold activation) [Misono 1991]; L-lysine (5 mM, 2.29fold activation) [Misono 1991]; L-methionine (5 mM, 1.54fold activation) [Misono 1991]; L-norleucine (5 mM, 2.05fold activation) [Misono 1991]; L-norvaline (5 mM, 1.71fold activation) [Misono 1991]; L-phenylalanine (5 mM, 2.09fold activation) [Misono 1991]; L-phenylglycine (5 mM, 1.74fold activation) [Misono 1991]; L-Phenyllactate (5 mM, 2.25fold activation) [Misono 1991]; L-tryptophan (5 mM, 1.24fold activation) [Misono 1991]; L-tyrosine (5 mM, 1.41fold activation) [Misono 1991]; L-valine (5 mM, 1.47fold activation) [Misono 1991]; S-(2-aminoethyl)-L-cysteine (5 mM, 2.32fold activation) [Misono 1991]
Inhibitors (-) in Agrobacterium tumefaciens: 5,5-dithiobis(2-nitrobenzoate) (0.5 mM, 70% inhibition, 40% inhibition after preincubation with 10 mM L-lysine, 98.5% inhibition after preincubation with 1 mM NAD+) [Misono 1991]
KM in Agrobacterium tumefaciens: 0.06 mM for NAD+ [Misono 1991]; 1.85 mM for deamino-NAD+ [Misono 1991]; 3.13 mM for 3-acetylpyridine-NAD+ [Misono 1991]
Specific activity in Agrobacterium tumefaciens: 0.0696 µmol/min/mg (enzyme activity in crude extracts, strain IFO 3058) [Misono 1983]; 0.0739 µmol/min/mg (enzyme activity in crude extracts, strain ICR 1600) [Misono 1983]
Subunits in Agrobacterium tumefaciens: dimer [Misono 1991]
pH optimum in Agrobacterium tumefaciens: 9.7 [Misono 1982]
Thermal stability in Agrobacterium tumefaciens: 30-50 °C (in the absence of lysine, approx. 50% activity after 10 min at 40°C) [Misono 1991]; 30-60 °C (in the presence of 5 mM L-lysine, approx. 50% activity after 10 min at 55°C) [Misono 1991]
Application in Agrobacterium tumefaciens: analysis (amperometric biosensor for L-lysine based on immobilized enzyme) [Dempsey 1992]
Names used in Agrobacterium tumefaciens: L-lysine epsilon dehydrogenase [Misono 1982]

Protein in Candida albicans: studied in [Hammer 1992]
Substrates and products in Candida albicans: 4-hydroxylysine + NADP+ -> alpha-amino-gamma-hydroxyadipate-semialdehyde + NADPH [Hammer 1992]; 5-hydroxylysine + NADP+ -> alpha-amino-delta-hydroxyadipate-semialdehyde + NADPH [Hammer 1992]; L-lysine + NAD+ + H2O -> 1,2-didehydropiperidine-6-carboxylate + NH3 + NADH [Hammer 1992]; S-(2-aminoethyl)-L-cysteine + NADP+ + H2O -> S-(2-oxoethyl)-L-cysteine + NADPH + NH3 [Hammer 1992]
Specific activity in Candida albicans: 0.0144 µmol/min/mg (activity in cells grown on 5 mM lysine) [Hammer 1992]
pH optimum in Candida albicans: 9 (oxidative deamination of S-(beta-aminoethyl)-cysteine, 5- and 4-hydroxylysine) [Hammer 1992]; 9.3 (oxidative deamination of lysine) [Hammer 1992]
Temperature optimum in Candida albicans: 32 °C (with S-(2-aminoethyl)-cysteine and 5-hydroxylysine) [Hammer 1992]; 37 °C (with lysine and 4-hydroxylysine) [Hammer 1992]

Protein in Ruegeria pomeroyi: gene lysdh [Neshich 2013]
Natural substrates and products in Ruegeria pomeroyi: L-lysine + NAD+ <=> 1,2-didehydropiperidine-2-carboxylate + NH3 + NADH + H+ [Neshich 2013]
Substrates and products in Ruegeria pomeroyi: LysDH directly converts L-lysine to alpha-aminoadipic-delta-semialdehyde [Neshich 2013]
Cofactors in Ruegeria pomeroyi: NAD+ [Neshich 2013]; NADH [Neshich 2013]
Function in Ruegeria pomeroyi: evolution (genomic organization and functional role of lysine catabolic pathways among prokaryotes, overview) [Neshich 2013]; physiological function (the enzyme is part of the lysine-to alpha-aminoadipic-delta-semialdehyde-pathway, that has a broad evolutionary importance in osmotic stress resistance) [Neshich 2013]
Expression in Ruegeria pomeroyi: gene lysdh is not upregulated under salt stress, in contrast to several other enzymes from the lysine-to-alpha-aminoadipic-delta-semialdehyde pathways, but is upregulated by addition of exogenous lysine [Neshich 2013]
Names used in Ruegeria pomeroyi: LysDH [Neshich 2013]

Protein in Homo sapiens: studied in [Buergi 1966]
Natural substrates and products in Homo sapiens: L-lysine + NAD+ -> 1,2-didehydropiperidine-2-carboxylate + NH3 + NADH [Buergi 1966]
Cofactors in Homo sapiens: NAD+ [Buergi 1966]
Specific activity in Homo sapiens: 11.96 micromol/min*l homogenate, in the presence of cysteine [Buergi 1966]; 6.24 micromol/min*l homogenate, in the absence of cysteine [Buergi 1966]; 2.70 micromol/min*l homogenate, 3 months old baby girl with congenital lysine intolerance, in the presence of cysteine [Buergi 1966]; 0.874 micromol/min*l homogenate, 3 months old baby girl with congenital lysine intolerance, in the absence of cysteine [Buergi 1966]
Source tissue in Homo sapiens: liver [Buergi 1966]

Protein in Klebsiella aerogenes: strains ICR 0220, IFO 3310 and IFO 12059 [Misono 1983]
Substrates and products in Klebsiella aerogenes: L-lysine + NAD+ + H2O -> 1,2-didehydropiperidine-6-carboxylate + NH3 + NADH [Misono 1983]
Specific activity in Klebsiella aerogenes: 0.00017 µmol/min/mg (enzyme activity in crude extracts, strain IFO 3319) [Misono 1983]; 0.0052 µmol/min/mg (enzyme activity in crude extracts, strain ICR 0220) [Misono 1983]; 0.0392 µmol/min/mg (enzyme activity in crude extracts, strain IFO 12059) [Misono 1983]

Protein in Candida albicans SBUG 182: studied in [Hammer 1992]
Substrates and products in Candida albicans SBUG 182: 4-hydroxylysine + NADP+ -> alpha-amino-gamma-hydroxyadipate-semialdehyde + NADPH [Hammer 1992]; 5-hydroxylysine + NADP+ -> alpha-amino-delta-hydroxyadipate-semialdehyde + NADPH [Hammer 1992]; L-lysine + NAD+ + H2O -> 1,2-didehydropiperidine-6-carboxylate + NH3 + NADH [Hammer 1992]; S-(2-aminoethyl)-L-cysteine + NADP+ + H2O -> S-(2-oxoethyl)-L-cysteine + NADPH + NH3 [Hammer 1992]

Protein in Alcaligenes faecalis: studied in [Misono 1983]
Substrates and products in Alcaligenes faecalis: L-lysine + NAD+ + H2O -> 1,2-didehydropiperidine-6-carboxylate + NH3 + NADH [Misono 1983]
Specific activity in Alcaligenes faecalis: 0.00069 µmol/min/mg (enzyme activity in crude extracts) [Misono 1983]

Protein in Corynebacterium ammoniagenes: studied in [Misono 1983]
Substrates and products in Corynebacterium ammoniagenes: L-lysine + NAD+ + H2O -> 1,2-didehydropiperidine-6-carboxylate + NH3 + NADH [Misono 1983]
Specific activity in Corynebacterium ammoniagenes: 0.00067 µmol/min/mg (enzyme activity in crude extracts) [Misono 1983]

Protein in Corynebacterium pseudodiphtheriticum: studied in [Misono 1983]
Substrates and products in Corynebacterium pseudodiphtheriticum: L-lysine + NAD+ + H2O -> 1,2-didehydropiperidine-6-carboxylate + NH3 + NADH [Misono 1983]
Specific activity in Corynebacterium pseudodiphtheriticum: 0.00004 µmol/min/mg (enzyme activity in crude extracts) [Misono 1983]

Protein in Hafnia alvei: Bacterium cadaveris strain IFO 3731 [Misono 1983]
Substrates and products in Hafnia alvei: L-lysine + NAD+ + H2O -> 1,2-didehydropiperidine-6-carboxylate + NH3 + NADH [Misono 1983]
Specific activity in Hafnia alvei: 0.00026 µmol/min/mg (enzyme activity in crude extracts) [Misono 1983]

Protein in Kocuria rosea: studied in [Misono 1983]
Substrates and products in Kocuria rosea: L-lysine + NAD+ + H2O -> 1,2-didehydropiperidine-6-carboxylate + NH3 + NADH [Misono 1983]
Specific activity in Kocuria rosea: 0.0001 µmol/min/mg (enzyme activity in crude extracts) [Misono 1983]

Protein in Lysinibacillus sphaericus: studied in [Misono 1983]
Substrates and products in Lysinibacillus sphaericus: L-lysine + NAD+ + H2O -> 1,2-didehydropiperidine-6-carboxylate + NH3 + NADH [Misono 1983]
Specific activity in Lysinibacillus sphaericus: 0.0029 µmol/min/mg (enzyme activity in crude extracts) [Misono 1983]

Protein in Micrococcus flavus: studied in [Misono 1983]
Substrates and products in Micrococcus flavus: L-lysine + NAD+ + H2O -> 1,2-didehydropiperidine-6-carboxylate + NH3 + NADH [Misono 1983]
Specific activity in Micrococcus flavus: 0.00021 µmol/min/mg (enzyme activity in crude extracts) [Misono 1983]

Protein in Morganella morganii: studied in [Misono 1983]
Substrates and products in Morganella morganii: L-lysine + NAD+ + H2O -> 1,2-didehydropiperidine-6-carboxylate + NH3 + NADH [Misono 1983]
Specific activity in Morganella morganii: 0.0016 µmol/min/mg (enzyme activity in crude extracts) [Misono 1983]

Protein in Pseudomonas fragi: studied in [Misono 1983]
Substrates and products in Pseudomonas fragi: L-lysine + NAD+ + H2O -> 1,2-didehydropiperidine-6-carboxylate + NH3 + NADH [Misono 1983]
Specific activity in Pseudomonas fragi: 0.000059 µmol/min/mg (enzyme activity in crude extracts) [Misono 1983]

Protein in Sinomonas atrocyanea: studied in [Misono 1983]
Substrates and products in Sinomonas atrocyanea: L-lysine + NAD+ + H2O -> 1,2-didehydropiperidine-6-carboxylate + NH3 + NADH [Misono 1983]
Specific activity in Sinomonas atrocyanea: 0.000069 µmol/min/mg (enzyme activity in crude extracts) [Misono 1983]

Protein in Alcaligenes faecalis IFO 3160 / Corynebacterium ammoniagenes IFO 12071 / Corynebacterium pseudodiphtheriticum ICR 2210 / Kocuria rosea IFO 3764 / Lysinibacillus sphaericus IFO 3525 / Micrococcus flavus ICR 1820 / Morganella morganii IFO 3848 / Pseudomonas fragi IFO 3458 / Sinomonas atrocyanea IFO 12670: studied in [Misono 1983]
Substrates and products in Alcaligenes faecalis IFO 3160 / Corynebacterium ammoniagenes IFO 12071 / Corynebacterium pseudodiphtheriticum ICR 2210 / Kocuria rosea IFO 3764 / Lysinibacillus sphaericus IFO 3525 / Micrococcus flavus ICR 1820 / Morganella morganii IFO 3848 / Pseudomonas fragi IFO 3458 / Sinomonas atrocyanea IFO 12670: L-lysine + NAD+ + H2O -> 1,2-didehydropiperidine-6-carboxylate + NH3 + NADH [Misono 1983]

Protein in no activity in Achromobacter superficialis / no activity in Achromobacter superficialis ICR 0890 / no activity in Aerobacter aerogenes / no activity in Aerobacter aerogenes IFO 3320 / no activity in Arthrobacter tumescens / no activity in Arthrobacter tumescens IFO 12960 / no activity in Bacillus cereus / no activity in Bacillus cereus IFO 3001 / no activity in Bacillus licheniformis / no activity in Bacillus licheniformis IFO 12200 / no activity in Bacillus megaterium / no activity in Bacillus megaterium ICR 1340 / no activity in Bacillus subtilis / no activity in Bacillus subtilis IFO 3037 / no activity in Brevibacterium divaricatum / no activity in Brevibacterium divaricatum ICR 4100 / no activity in Candida melibiosi / no activity in Candida melibiosi IFO 0454 / no activity in Candida tropicalis / no activity in Candida tropicalis IFO 1401 / no activity in Cryptococcus albidus / no activity in Cryptococcus albidus IFO 0410 / no activity in Cyberlindnera petersonii / no activity in Cyberlindnera petersonii IFO 1372 / no activity in Cystobasidium minutum / no activity in Cystobasidium minutum IFO 0412 / no activity in Debaryomyces hansenii / no activity in Debaryomyces hansenii IFO 0794 / no activity in Erwinia aroideae / no activity in Erwinia aroideae IFO 3830 / no activity in Escherichia coli / no activity in Flavobacterium lutescens / no activity in Flavobacterium lutescens IFO 3014 / no activity in Hansenula beijerinckii / no activity in Hansenula beijerinckii IFO 0981 / no activity in Hansenula bimundalis / no activity in Hansenula bimundalis IFO 1366 / no activity in Hansenula canadensis / no activity in Hansenula canadensis IFO 0937 / no activity in Hansenula holstii / no activity in Hansenula holstii IFO 0980 / no activity in Hansenula mrakii / no activity in Hansenula mrakii IFO 0895 / no activity in Kluyveromyces lactis / no activity in Kluyveromyces lactis IFO 1090 / no activity in Oosporidium margaritiferum / no activity in Oosporidium margaritiferum IFO 1208 / no activity in Pichia polymorpha / no activity in Pichia polymorpha IFO 0195 / no activity in Proteus vulgaris / no activity in Proteus vulgaris IFO 3167 / no activity in Pseudomonas aeruginosa / no activity in Pseudomonas aeruginosa IFO 3080 / no activity in Pseudomonas aureofaciens / no activity in Pseudomonas aureofaciens IFO 3521 / no activity in Pseudomonas dacunhae / no activity in Pseudomonas dacunhae ICR 3180 / no activity in Pseudomonas fluorescens / no activity in Pseudomonas fluorescens IFO 3081 / no activity in Pseudomonas marginalis / no activity in Pseudomonas marginalis IFO 3925 / no activity in Pseudomonas ovalis / no activity in Pseudomonas ovalis IFO 3738 / no activity in Rhodotorula glutinis / no activity in Rhodotorula glutinis IFO 0898 / no activity in Rhodotorula lactosa / no activity in Rhodotorula lactosa IFO 1006 / no activity in Rhodotorula marina / no activity in Rhodotorula marina IFO 0879 / no activity in Rhodotorula minuta / no activity in Rhodotorula minuta IFO 0387 / no activity in Sarcina subflava / no activity in Sarcina subflava IFO 11992 / no activity in Serratia marcescens / no activity in Serratia marcescens IFO 3046 / no activity in Staphylococcus aureus / no activity in Staphylococcus aureus IFO 3060 / no activity in Yarrowia lipolytica / no activity in Yarrowia lipolytica IFO 1209: 
Protein in no activity in Achromobacter superficialis / no activity in Achromobacter superficialis ICR 0890 / no activity in Aerobacter aerogenes / no activity in Aerobacter aerogenes IFO 3320 / no activity in Arthrobacter tumescens / no activity in Arthrobacter tumescens IFO 12960 / no activity in Bacillus cereus / no activity in Bacillus cereus IFO 3001 / no activity in Bacillus licheniformis / no activity in Bacillus licheniformis IFO 12200 / no activity in Bacillus megaterium / no activity in Bacillus megaterium ICR 1340 / no activity in Bacillus subtilis / no activity in Bacillus subtilis IFO 3037 / no activity in Brevibacterium divaricatum / no activity in Brevibacterium divaricatum ICR 4100 / no activity in Candida melibiosi / no activity in Candida melibiosi IFO 0454 / no activity in Candida tropicalis / no activity in Candida tropicalis IFO 1401 / no activity in Cryptococcus albidus / no activity in Cryptococcus albidus IFO 0410 / no activity in Cyberlindnera petersonii / no activity in Cyberlindnera petersonii IFO 1372 / no activity in Cystobasidium minutum / no activity in Cystobasidium minutum IFO 0412 / no activity in Debaryomyces hansenii / no activity in Debaryomyces hansenii IFO 0794 / no activity in Erwinia aroideae / no activity in Erwinia aroideae IFO 3830 / no activity in Escherichia coli / no activity in Flavobacterium lutescens / no activity in Flavobacterium lutescens IFO 3014 / no activity in Hansenula beijerinckii / no activity in Hansenula beijerinckii IFO 0981 / no activity in Hansenula bimundalis / no activity in Hansenula bimundalis IFO 1366 / no activity in Hansenula canadensis / no activity in Hansenula canadensis IFO 0937 / no activity in Hansenula holstii / no activity in Hansenula holstii IFO 0980 / no activity in Hansenula mrakii / no activity in Hansenula mrakii IFO 0895 / no activity in Kluyveromyces lactis / no activity in Kluyveromyces lactis IFO 1090 / no activity in Oosporidium margaritiferum / no activity in Oosporidium margaritiferum IFO 1208 / no activity in Pichia polymorpha / no activity in Pichia polymorpha IFO 0195 / no activity in Proteus vulgaris / no activity in Proteus vulgaris IFO 3167 / no activity in Pseudomonas aeruginosa / no activity in Pseudomonas aeruginosa IFO 3080 / no activity in Pseudomonas aureofaciens / no activity in Pseudomonas aureofaciens IFO 3521 / no activity in Pseudomonas dacunhae / no activity in Pseudomonas dacunhae ICR 3180 / no activity in Pseudomonas fluorescens / no activity in Pseudomonas fluorescens IFO 3081 / no activity in Pseudomonas marginalis / no activity in Pseudomonas marginalis IFO 3925 / no activity in Pseudomonas ovalis / no activity in Pseudomonas ovalis IFO 3738 / no activity in Rhodotorula glutinis / no activity in Rhodotorula glutinis IFO 0898 / no activity in Rhodotorula lactosa / no activity in Rhodotorula lactosa IFO 1006 / no activity in Rhodotorula marina / no activity in Rhodotorula marina IFO 0879 / no activity in Rhodotorula minuta / no activity in Rhodotorula minuta IFO 0387 / no activity in Sarcina subflava / no activity in Sarcina subflava IFO 11992 / no activity in Serratia marcescens / no activity in Serratia marcescens IFO 3046 / no activity in Staphylococcus aureus / no activity in Staphylococcus aureus IFO 3060 / no activity in Yarrowia lipolytica / no activity in Yarrowia lipolytica IFO 1209: studied in [Misono 1983]

Protein in no activity in Bos taurus: liver homogenate [Misono 1983]

Protein in no activity in Candida albicans: strains IFO 0197 and 0601 [Misono 1983]

Protein in no activity in Corynebacterium glutamicum: strain ATCC 13032 [Misono 1983]

Protein in no activity in Endomycopsis burtonii: strains IFO 1196 and 0844 [Misono 1983]

Protein in no activity in Hansenula anomala / no activity in Hansenula anomala 118: strain 0118 [Misono 1983]

Protein in no activity in Hansenula saturnus / no activity in Hansenula saturnus IFO 0125: and strain IFO 0992 [Misono 1983]

Protein in no activity in Rhodotorula rubra: strains IFO 0001, 0003, 0870 and 0900 [Misono 1983]

Protein in no activity in Torulopsis candida: strains IFO 0380 and 0768 [Misono 1983]

Protein in no activity in Trichosporon cutaneum: strains IFO 0174 and 1198 [Misono 1983]

Protein in no activity in Haemonchus contortus / no activity in Teladorsagia circumcincta: studied in [Umair 2012]

References:
[Buergi 1966] Buergi, W.; Richterich, R.; Colombo, J.P. L-Lysine dehydrogenase deficiency in a patient with congenital lysine intolerance (1966), Nature, 211, 854-855.
[Misono 1982] Misono, H.; Nagasaki, S. Occurrence of L-lysine epsilon-dehydrogenase in Agrobacterium tumefaciens (1982), J. Bacteriol., 150, 398-401.
[Misono 1983] Misono, H.; Nagasaki, S. Distribution and physiological function of L-lysine epsilon-dehydrogenase (1983), Agric. Biol. Chem., 47, 631-633.
[Misono 1991] Misono, H. NAD+-dependent lysine dehydrogenase from a plant-pathogenic bacterium, Agrobacterium tumefaciens (1991), Vitamins (Kyoto), 65, 1-12.
[Hammer 1992] Hammer, T.; Bode, R. Enzymic production of alpha-aminoadipate-delta-semialdehyde and related compounds by lysine epsilon-dehydrogenase from Candida albicans (1992), Zentralbl. Mikrobiol., 147, 65-70.
[Dempsey 1992] Dempsey, E.; Wang, J.; Wollenberger, U.; Ozsoz, M.; Smyth, M.R. A lysine dehydrogenase-based electrode for biosensing of L-lysine (1992), Biosens. Bioelectron., 7, 323-327.
[Umair 2012] Umair, S.; Bland, R.J.; Simpson, H.V. Lysine catabolism in Haemonchus contortus and Teladorsagia circumcincta (2012), Exp. Parasitol., 131, 101-106.
[Neshich 2013] Neshich, I.A.; Kiyota, E.; Arruda, P. Genome-wide analysis of lysine catabolism in bacteria reveals new connections with osmotic stress resistance (2013), ISME J., 7, 240-2410.